Threonine and Lysine Metabolism in Komagataella pastoris
Subsystem of Torres2019 - Contextualized P. pastoris GSMM under glucose growth and various oxygenation levels (BioModels MODEL1910040001), a genome-scale metabolic model of Komagataella pastoris. It holds 30 reactions and 20 genes.

reaction | equation | compartment | EC | gene rule | PMID
4-Hydroxy-L-threonine synthase | H2O + O-Phospho-4-hydroxy-L-threonine -> Phosphate + 4-Hydroxy-L-threonine | cytosol | 4.2.3, 4.2.3.1 | COBRAProtein114 | -
L-allo-threonine dehydrogenase | NADP + L-Allo-threonine <-> H+ + NADPH + L-2-Amino-3-oxobutanoate | cytosol | 1.1.1.381 | COBRAProtein146 | -
L-2-amino-3-oxobutanoate decarboxylation (spontaneous) | H+ + L-2-Amino-3-oxobutanoate -> CO2 + Aminoacetone | cytosol | 1.1.1.381 | - | -
L-allo-Threonine Aldolase | L-Allo-threonine -> Glycine + Acetaldehyde | cytosol | 4.1.2.5 | COBRAProtein263 | -
L-threonine deaminase, mitochondrial | L-Threonine -> Ammonium + 2-Oxobutanoate | mitochondria | 4.3.1.19 | COBRAProtein264 | -
histone-lysine N-methyltransferase, nuclear | S-Adenosyl-L-methionine + Protein lysine -> S-Adenosyl-L-homocysteine + Protein N6-methyl-L-lysine | cytosol | 2.1.1.43, 2.1.1.59, 2.1.1.60 | COBRAProtein415 or COBRAProtein416 or COBRAProtein417 | -
histone-lysine N-methyltransferase, nuclear | S-Adenosyl-L-methionine + Protein N6-methyl-L-lysine -> S-Adenosyl-L-homocysteine + Protein N6,N6-dimethyl-L-lysine | cytosol | 2.1.1.43 | COBRAProtein416 or COBRAProtein417 | -
histone-lysine N-methyltransferase, nuclear | S-Adenosyl-L-methionine + Protein N6,N6-dimethyl-L-lysine -> S-Adenosyl-L-homocysteine + Protein N6,N6,N6-trimethyl-L-lysine | cytosol | 2.1.1.43 | COBRAProtein416 or COBRAProtein417 | -
Hydrolases | 2 H2O + Protein N6,N6,N6-trimethyl-L-lysine -> N6,N6,N6-Trimethyl-L-lysine + 2 Protein | cytosol | 3.4.-.- | COBRAProtein537 or COBRAProtein538 | -
trimethyllysine dioxygenase | 2-Oxoglutarate + Oxygen + N6,N6,N6-Trimethyl-L-lysine -> H+ + CO2 + Succinate + 3-Hydroxy-N6,N6,N6-trimethyl-L-lysine | cytosol | 1.14.11.8 | - | -
glycine hydroxymethyltransferase | H+ + 3-Hydroxy-N6,N6,N6-trimethyl-L-lysine -> Glycine + 4-Trimethylammoniobutanal | cytosol | 4.1.2.- | - | -
4-trimethylaminobutyraldehyde dehydrogenase | H2O + NAD+ + 4-Trimethylammoniobutanal -> 2 H+ + NADH + 4-Trimethylammoniobutanoate | cytosol | 1.2.1.3 | - | -
4-Trimethylammoniobutanoate,2-oxoglutarate:oxygen oxidoreductase (3-hydroxylating) | 2-Oxoglutarate + Oxygen + 4-Trimethylammoniobutanoate -> CO2 + Succinate + Carnitine | cytosol | 1.14.11.1 | COBRAProtein353 or COBRAProtein354 | -
2-oxoadipate dehydrogenase complex | NAD+ + CoA + 2-Oxoadipate -> CO2 + NADH + Glutaryl-CoA | cytosol | 1.2.4.2, 1.8.1.4, 2.3.1.61 | COBRAProtein126 or COBRAProtein125 | -
glutaryl-CoA dehydrogenase (citosol) | NAD+ + Glutaryl-CoA -> CO2 + NADH + Crotonoyl-CoA | cytosol | 1.3.99.7 | - | -
3-hydroxyacyl-CoA dehydratase (3-hydroxybutanoyl-CoA) | H2O + Crotonoyl-CoA -> (S)-3-Hydroxybutanoyl-CoA | cytosol | 4.2.1.17 | - | -
3-hydroxyacyl-CoA dehydrogenase (acetoacetyl-CoA) | NAD+ + (S)-3-Hydroxybutanoyl-CoA -> H+ + NADH + Acetoacetyl-CoA | cytosol | 1.1.1.35 | - | -
2-aminoadipate transaminase | L-Glutamate + 2-Oxoadipate -> 2-Oxoglutarate + L-2-Aminoadipate | cytosol | 2.6.1.39 | COBRAProtein43 | -
L-aminoadipate-semialdehyde dehydrogenase (NADH) | H+ + ATP + NADH + L-2-Aminoadipate -> Diphosphate + NAD+ + AMP + L-2-Aminoadipate 6-semialdehyde | cytosol | 1.2.1.31 | COBRAProtein80 | -
L-aminoadipate-semialdehyde dehydrogenase (NADH) | H2O + NAD+ + L-2-Aminoadipate 6-semialdehyde -> 2 H+ + NADH + L-2-Aminoadipate | cytosol | 1.2.1.31 | COBRAProtein80 | -
L-aminoadipate-semialdehyde dehydrogenase (NADPH) | H+ + ATP + NADPH + L-2-Aminoadipate -> Diphosphate + AMP + NADP + L-2-Aminoadipate 6-semialdehyde | cytosol | 1.2.1.31 | COBRAProtein80 | -
saccharopine dehydrogenase (NADP, L-glutamate forming) | H+ + L-Glutamate + NADPH + L-2-Aminoadipate 6-semialdehyde -> H2O + NADP + L-Saccharopine | cytosol | 1.5.1.10 | COBRAProtein925 | -
saccharopine dehydrogenase (NAD, L-lysine forming) | H2O + NAD+ + L-Saccharopine -> H+ + 2-Oxoglutarate + NADH + L-Lysine | cytosol | 1.5.1.7 | COBRAProtein926 | -
2-methylcitrate dehydratase, mitochondrial | Homocitrate -> H2O + But-1-ene-1,2,4-tricarboxylate | mitochondria | 4.2.1.36 | COBRAProtein814 | -
homoacontinate hydratase, mitochondrial | H2O + But-1-ene-1,2,4-tricarboxylate -> Homoisocitrate | mitochondria | 4.2.1.36 | COBRAProtein814 | -
homoisocitrate dehydrogenase | NAD+ + Homoisocitrate -> H+ + NADH + Oxaloglutarate | mitochondria | 1.1.1.155 | COBRAProtein202 | -
non-enzymatic reaction | H+ + Oxaloglutarate -> CO2 + 2-Oxoadipate | mitochondria | 1.1.1.286, 1.1.1.87 | - | -
threonine synthase | H2O + O-Phospho-L-homoserine -> Phosphate + L-Threonine | cytosol | 4.2.3.1 | COBRAProtein114 | -
Threonine aldolase | L-Threonine -> Glycine + Acetaldehyde | cytosol | 4.1.2.5 | COBRAProtein263 | -
L-threonine deaminase | L-Threonine -> Ammonium + 2-Oxobutanoate | cytosol | 4.3.1.19 | COBRAProtein264 or COBRAProtein929 | -

Genes: COBRAProtein80, COBRAProtein114, COBRAProtein146, COBRAProtein202, COBRAProtein263, COBRAProtein264, COBRAProtein353, COBRAProtein354, COBRAProtein415, COBRAProtein416, COBRAProtein417, COBRAProtein126, COBRAProtein125, COBRAProtein537, COBRAProtein538, COBRAProtein43, COBRAProtein814, COBRAProtein925, COBRAProtein926, COBRAProtein929